DIAPH2: pathway-derived functional interactions
Reactome functional interaction network. Organism: Homo sapiens.

DIAPH2 is functionally linked, without direction, to [same complex, same reaction, shared input] AHCTF1, AURKB, B9D2, BIRC5, BUB1, BUB1B, BUB3, CDC20, CDCA8, CENPA, CENPC, CENPE, CENPF, CENPH, CENPI, CENPK, CENPL, CENPM, CENPN, CENPO, CENPP, CENPQ, CENPS, CENPT, CENPU, CKAP5, CLASP1, CLASP2, CLIP1, DSN1, DYNC1H1, DYNC1I1, DYNC1I2, DYNC1LI1, DYNC1LI2, DYNLL1, DYNLL2, ERCC6L, INCENP, ITGB3BP, KIF18A, KIF2A, KIF2B, KIF2C, KNL1, KNTC1, MAD1L1, MAD2L1, MAPRE1, MIS12, NDC80, NDE1, NDEL1, NSL1, NUDC, NUF2, NUP107, NUP133, NUP160, NUP37, NUP43, NUP85, NUP98, PAFAH1B1, PLK1, PMF1, PPP1CC, RANBP2, RANGAP1, RCC2, RPS27, SEC13, SEH1L, SGO1, SGO2, SKA1, SKA2, SPC24, SPC25, SPDL1, TAOK1, XPO1, ZW10, ZWILCH, ZWINT.
DIAPH2 is functionally linked, without direction, to [same complex, shared input] CDC42, RHOD, RHOF, SRC.